Organism: Actinobacillus succinogenes (strain ATCC 55618 / DSM 22257 / CCUG 43843 / 130Z)

Sub-pathway: L-glutamate 5-semialdehyde from L-glutamate
Step 2 of 2: Gamma-glutamyl phosphate reductase, gene proA (Asuc_0931), UniProt A6VMV2, EC 1.2.1.41
  L-glutamate 5-semialdehyde + phosphate + NADP(+) = L-glutamyl 5-phosphate + NADPH + H(+) [RHEA:19541]
  Location: Cytoplasm
  Function: Catalyzes the NADPH-dependent reduction of L-glutamate 5-phosphate into L-glutamate 5-semialdehyde and phosphate. The product spontaneously undergoes cyclization to form 1-pyrroline-5-carboxylate.
  Evidence for the pathway: by sequence model

Pathway: L-proline biosynthesis (amino-acid biosynthesis) in Actinobacillus succinogenes (strain ATCC 55618 / DSM 22257 / CCUG 43843 / 130Z).
